Regulon: THF regulon
Species: Clostridium bolteae ATCC BAA-613
Database: RegPrecise 3
Biological process: Folate metabolism
Effector: Tetrahydrofolate
Regulator family: RF01831
Regulog: THF - Clostridiaceae
Regulator type: RNA regulatory element
Size: 1 genes in 1 operons
Method: comparative genomics reconstruction; positions are relative to the first gene's start codon

Regulated operons:
- folT. Element: GCAGAGTAGGTATAT... at -346 (score 86.3). Genes: folT (CLOBOL_05170): Substrate-specific component FolT of folate ECF transporter.
